Organism: Arabidopsis thaliana
Assembly: Heterotetramer

Components:
- jasmonates (CHEBI:24937), 1 copy
- zinc(2+) (CHEBI:29105), 3 copies
- COI1 (Coronatine-insensitive protein 1, UniProt O04197), 1 copy
- ASK14 (SKP1-like protein 14, UniProt O81057), 1 copy
- RBX1B (RING-box protein 1b, UniProt Q9M2B0), 1 copy
- CUL2 (Cullin-2, UniProt Q9SRZ0), 1 copy

EC: 2.3.2.27
Evidence: biological system reconstruction evidence based on inference from background scientific knowledge used in manual assertion (ECO:0005547)
References: PMID 21554755, PMID 20927106

Complex: SCF(COI1) ubiquitin ligase complex, variant CUL2-RBX1B-ASK14
Complex Portal accession: CPX-1507
Also called: CRL1 complex; Cullin-RING Ligase 1 complex; Cullin-RING ubiquitin Ligase 1 complex; Cullin-Really Interesting New Gene E3 Ligase 1; Cullin-RING E3 ubiquitin ligase 1; SCF-COI1 ubiquitin-ligase complex

SCF(COI1) is a member of the SCF (Skp1-Cullin-F-box) E3 ubiquitin ligase family, which catalyse the last step of ubiquitination cascade, promoting transfer of ubiquitin from an E2 enzyme to form a covalent bond with a substrate lysine. It perceives jasmonate signal and degrades Jasmonate ZIM Domain (JAZ) proteins, which repress the transcription factor MYC2 (Q39204) that binds to cis-acting elements of jasmonate response genes.

Properties: CUL2 is rigid and elongated and functions as a scaffold in the complex. ASK14 binds to the N-terminal Cullin repeat region 1 of CUL2 (CR1) and acts as an adapter recruiting the F-box protein COI1 which binds jasmonate and the substrate JAZ proteins. RBX1B binds to the C-terminal cullin-homology domain of CUL2 (CH) and recruits the E2 enzyme. N-terminal tri-helical F-box motif of COI1 binds to ASK14 via its C-terminal horseshoe-shaped solenoid domain formed by 18 tandem leucine-rich repeats (LRR). The top surface of the COI1 LRR domain has three long intra-repeat loops (loop-2, loop-12 and loop-14) that are involved in hormone and polypeptide substrate binding. The short Glu200-Val220 sequence of JAZ family protein TIFY10A (Q9LMA8) functions as the JAZ1 degron. Inositol pentakisphosphate functions as a cofactor of COI1 and potentiates jasmonate perception by the complex.

Gene Ontology: SCF ubiquitin ligase complex (GO:0019005); jasmonic acid mediated signaling pathway (GO:0009867); response to jasmonic acid (GO:0009753)